AVP: pathway-derived functional interactions
Reactome functional interaction network. Organism: Homo sapiens.

AVP is acted on by [catalysis, same complex, shared input] GNAS, GNB1, GNG2.
AVP is acted on by [catalysis, shared input] ADORA2B, CYSLTR1, CYSLTR2.
AVP is acted on by [catalysis] GRK2, GRK3, PREP, PREPL, SEC11A, SEC11C, SLCO3A1, SPCS3.
AVP is acted on by [expression control] AR, ATF1, ESR1, JUN, POU3F1, POU3F2, USF1, USF2.
AVP is functionally linked, without direction, to [same complex, shared input] AAK1, ACTR2, ACTR3, AMPH, AP2A1, AP2A2, AP2B1, AP2M1, AP2S1, ARPC1A, ARPC2, ARPC3, ARPC4, ARPC5, ARRB1, ARRB2, AVPR1A, AVPR1B, AVPR2, BIN1, CLTA, CLTB, CLTC, CLTCL1, CTTN, DNAJC6, DNM2, FCHO1, FCHO2, FNBP1, FNBP1L, GAK, GAPVD1, GNA11, GNA14, GNA15, GNAQ, HIP1, HIP1R, HSPA8, ITSN1, NECAP1, OCRL, PACSIN2, PIK3C2A, RAB5A, REPS1, SGIP1, SH3GL2, SNX9, SYNJ1, SYNJ2, TRIP10, WASL.
AVP is inhibited by (-) [inhibition, same complex, shared input] EPS15.
AVP is inhibited by (-) [inhibition] EPN1, EPN2, UBQLN2.